Pathway figure: HMG-CoA Reductase Inhibitors Attenuate Neuronal Damage by Suppressing Oxygen Glucose Deprivation-Induced Activated Microglial Cells
Paper: HMG-CoA Reductase Inhibitors Attenuate Neuronal Damage by Suppressing Oxygen Glucose Deprivation-Induced Activated Microglial Cells. Dan Lu, et al. Neural Plast. 2019;2019:7675496. PMC6397982, Figure 8
Text mining of the figure suggests these Homo sapiens genes: LDLR, MT-CO2, IL16

Caption: HMG-CoA reductase inhibitors prevent Aβ accumulation-induced apoptosis and synaptic injury in neurons by ameliorating the LDLR downregulation induced by OGD damage in microglia, suppressing microglia activity by blocking the pIκBα/pNF-κB signaling pathway and decreasing downstream inflammatory cytokines such as TNF-α, IL-1β, and COX2 and upregulating the anti-inflammatory cytokine IL-10.
